Curated chemical-gene interactions, Comparative Toxicogenomics Database
Organism: Mus musculus

Effects on cell and tissue processes:
- [Podophyllotoxin affects alcohol metabolic process] which results in increased abundance of the compound, in Heart (PMID 39706312)
- [cyanoginosin LR affects regulation of metabolic process] which results in increased abundance of the compound, in Liver (PMID 26984711)
- the compound results in increased xenobiotic transport, in Liver, Cell Line, Tumor (PMID 28284560)
- [the compound results in increased xenobiotic transport] which results in increased uptake of and results in increased susceptibility to Niclosamide, in Liver, Cell Line, Tumor (PMID 28284560)

Compound: Ethanolamine (MeSH D019856)
